MNXR193089: reaction in the MetaNetX namespace

Reaction: (+)-pisiferal (MNXM100789) + an oxidized flavin (MNXM729100) + 2 H2O (WATER) = pisiferol (MNXM1132321) + a reduced flavin (MNXM728238) + O2 (MNXM735438)
Not balanced or not checked.
Compounds:
- (+)-pisiferal (MNXM100789; chebi:70573), C20H28O2, charge 0, SMILES CC(C)C1=CC2=C(C=C1O)[C@@]1(C=O)CCCC(C)(C)[C@@H]1CC2
- an oxidized flavin (MNXM729100; chebi:60531), C12H8N4O2*, charge -1, SMILES [*]N1C2=CC(C)=C(C)C=C2N=C2C(=O)[N-]C(=O)N=C21
- H2O (WATER; mnx:WATER), H2O, charge 0, SMILES [H]O[H]
- pisiferol (MNXM1132321; metacycM:CPD-23296), C20H30O2, charge 0, SMILES CC(C)C1=CC2=C(C=C1O)[C@@]1(CO)CCCC(C)(C)[C@@H]1CC2
- a reduced flavin (MNXM728238; chebi:62787), C12H11N4O2*, charge 0, SMILES [*]N1C2=CC(C)=C(C)C=C2NC2=C1NC(=O)NC2=O
- O2 (MNXM735438; chebi:15379), O2, charge 0, SMILES O=O

The same reaction in each source database:
- MetaCyc RXN-21387: pisiferol + a reduced [NADPH-hemoprotein reductase] + dioxygen => 20-oxoferruginol + an oxidized [NADPH-hemoprotein reductase] + 2 H2O
